frlR regulon
Escherichia coli str. K-12 substr. MG1655, Abasy Atlas

Regulator gene: b3375, DNA-binding transcriptional regulator FrlR

Repressed targets (5):
- frlA (b3370), fructoselysine / psicoselysine transporter: strong evidence
- frlB (b3371), fructoselysine 6-phosphate deglycase monomer: strong evidence
- frlC (b4474), fructoselysine 3-epimerase: strong evidence
- frlD (b3374), fructoselysine 6-kinase: strong evidence
- frlR (b3375), predicted DNA-binding transcriptional regulator: strong evidence
